Signaling cascades regulating virulence of C
Signal Transduction Cascades Regulating Fungal  Development and Virulence. Klaus B. Lengeler, et al. Microbiol Mol Biol Rev. 2000 Dec;64(4):746-785. PMC99013, F8

Signaling cascades regulating virulence of C. albicans. Two parallel signaling cascades involving a MAP kinase and a cAMP-PKA signaling pathway regulate filamentation and virulence of this human fungal pathogen. AC, adenylycyclase.
